Pathway: 1-deoxy-D-xylulose 5-phosphate biosynthesis
Organism: Bradyrhizobium sp. (strain ORS 278)

Class: Metabolic intermediate biosynthesis

Sub-pathway: 1-deoxy-D-xylulose 5-phosphate from D-glyceraldehyde 3-phosphate and pyruvate
Step 1 of 1: 1-deoxy-D-xylulose-5-phosphate synthase, gene dxs (BRADO2161), UniProt A4YQ36, EC 2.2.1.7
  D-glyceraldehyde 3-phosphate + pyruvate + H(+) = 1-deoxy-D-xylulose 5-phosphate + CO2 [RHEA:12605]
  Cofactors: Mg(2+), thiamine diphosphate
  Function: Catalyzes the acyloin condensation reaction between C atoms 2 and 3 of pyruvate and glyceraldehyde 3-phosphate to yield 1-deoxy-D-xylulose-5-phosphate (DXP).
  Evidence for the pathway: by sequence model
